Enzyme: (S)-ureidoglycine aminohydrolase
EC 3.5.3.26
Class: Hydrolases > Acting on carbon-nitrogen bonds, other than peptide bonds > In linear amidines
Systematic name: (S)-ureidoglycine aminohydrolase
Also called: UGlyAH; UGHY; ylbA (gene name)

Reaction:
(S)-2-ureidoglycine + H2O = (S)-ureidoglycolate + NH3

Reactions in KEGG:
(S)-Ureidoglycine + H2O <=> (S)-Ureidoglycolate + Ammonia (R05554)

Substrates:
(S)-2-ureidoglycine; H2O

Products:
(S)-ureidoglycolate; NH3

Pathways:
Purine metabolism (map00230)
Metabolic pathways (map01100)
Microbial metabolism in diverse environments (map01120)

Comment:
Binds Mn2+. This enzyme, found in plants and bacteria, is part of the ureide pathway, which enables the recycling of the nitrogen in purine compounds. In plants it is localized in the endoplasmic reticulum.

Orthologs:
(S)-ureidoglycine aminohydrolase (ylbA, UGHY, K14977): Arabidopsis UGLYAH; E. coli allE

History:
EC 3.5.3.26 created 2013

References:
Serventi F et al. Chemical basis of nitrogen recovery through the ureide pathway: formation and hydrolysis of S-ureidoglycine in plants and bacteria. ACS Chem Biol 5:203-14 (2010) PMID:20038185
Werner AK et al. Ureide catabolism in Arabidopsis thaliana and Escherichia coli. Nat Chem Biol 6:19-21 (2010) PMID:19935661
Shin I et al. Structural and functional insights into (S)-ureidoglycine aminohydrolase, key enzyme of purine catabolism in Arabidopsis thaliana. J Biol Chem 287:18796-805 (2012) PMID:22493446
